Text mining of the figure suggests these Homo sapiens genes: NAMPT, NFKB1, RELA, RELB, REL, NFKB2, ASPRV1, RIEG2, DCPS, SLURP1, CD38

Caption: In oncogene-induced senescence (OIS), high mobility group A protein (HMGA) upregulates the expression of nicotinamide phosphoribosyltransferase (NAMPT), the rate liming enzyme for the NAD salvage pathway. The HMGA-mediated NAMPT expression induces NAD synthesis, leading to higher NAD+/NADH ratios. This metabolic change can induce a higher pro-inflammatory SASP, which accelerates cancer progression in surrounding cells. During aging-related senescence (ARS), the chronic SASP causes a low-level pro-inflammatory environment, leading to inflammaging and upregulation of CD38 expression in M1 macrophages and other immune cells. Induction of CD38 expression in turn causes a reduction in NAD and NMN levels in surrounding tissues. Pro-inflammatory immune cells also have reduced NAD levels, but this reduction depends on other enzymes in addition to CD38, like PARP1. NAD boosting-therapies are attractive therapeutical approaches, but it is crucial to consider them carefully. NAD= nicotinamide adenine dinucleotide; NMN= nicotinamide mononucleotide; SASP= senescence associated secretory phenotype; OIS= oncogene-induced senescence
Paper: EVOLVING CONCEPTS IN NAD+ METABOLISM. Claudia C.S. Chini, et al. Cell Metab. ;33(6):1076-1087. PMC8172449, F4
Pathway figure: NAD, inflammation, and senescence: double edged sword?
